MNXR145740: mucolactone isomerase

Reaction: mucolactone (MNXM726705) = (4,5-dihydro-5-oxofuran-2-yl)-acetate (MNXM829)
Not balanced or not checked.
EC numbers: 5.3.3.4 (muconolactone Delta-isomerase)

The same reaction in each source database:
- ModelSEED rxn12679 (mucolactone isomerase; MUCLI): mucolactone = 3-oxoadipate-enol-lactone
